Organism: Homo sapiens

Function:
Regulatory subunit of Kv4/D (Shal)-type voltage-gated rapidly inactivating A-type potassium channels. Probably modulates channels density, inactivation kinetics and rate of recovery from inactivation in a calcium-dependent and isoform-specific manner. In vitro, modulates KCND2/Kv4.2 and KCND3/Kv4.3 currents. Involved in KCND2 and KCND3 trafficking to the cell surface

Enzyme or complex: Kv channel-interacting protein 2 (KCNIP2, UniProt Q9NS61)